Pentose phosphate pathway

ModelSEED model template for archaea, version 6. Each reaction is followed by the functional roles that bring it into a model.

ATP + D-Ribose => ADP + H+ + ribose-5-phosphate (rxn00772; conditional)
  requires: Ribokinase (EC 2.7.1.15)
NAD + beta-D-Glucose <=> NADH + H+ + Gluconolactone (rxn01108; conditional)
  requires: Glucose 1-dehydrogenase (EC 1.1.1.47)
H2O + Gluconolactone => H+ + GLCN (rxn01107; conditional)
  requires: Gluconolactonase (EC 3.1.1.17)
GLCN => H2O + 2-keto-3-deoxygluconate (rxn01121; conditional)
  requires: Gluconate dehydratase (EC 4.2.1.39)
ATP + 2-keto-3-deoxygluconate => ADP + H+ + 2-Keto-3-deoxy-6-phosphogluconate (rxn01123; conditional)
  requires: 2-dehydro-3-deoxygluconate kinase (EC 2.7.1.45) OR 2-dehydro-3-deoxygluconokinase (EC 2.7.1.45)
2-Keto-3-deoxy-6-phosphogluconate => Pyruvate + Glyceraldehyde3-phosphate (rxn03884; conditional)
  requires: 2-dehydro-3-deoxyphosphogluconate aldolase (EC 4.1.2.14)
Glyceraldehyde3-phosphate + Sedoheptulose7-phosphate <=> D-fructose-6-phosphate + D-Erythrose4-phosphate (rxn01333; conditional)
  requires: Transaldolase (EC 2.2.1.2)
NADP + beta-D-Glucose <=> NADPH + H+ + Gluconolactone (rxn01109; conditional)
  requires: Glucose 1-dehydrogenase (EC 1.1.1.47)
NADP + D-Glucose <=> NADPH + H+ + Gluconolactone (rxn04945; conditional)
  requires: Glucose 1-dehydrogenase (EC 1.1.1.47) OR glucose 1-dehydrogenase (NADP+) (EC 1.1.1.119)
O2 + beta-D-Glucose => H2O2 + Gluconolactone (rxn01110; conditional)
Glucosaminate <=> NH3 + 2-keto-3-deoxygluconate (rxn01126; conditional)
2-keto-3-deoxygluconate <=> Pyruvate + D-Glyceraldehyde (rxn15750; conditional)
  requires: 2-dehydro-3-deoxyphosphogluconate aldolase (EC 4.1.2.14) AND 2-dehydro-3-deoxygluconate aldolase (EC 4.1.2-)
NADP + beta-D-Glucose 6-phosphate => NADPH + H+ + 6-phospho-D-glucono-1-5-lactone (rxn01975; conditional)
H2O + 6-phospho-D-glucono-1-5-lactone => H+ + 6-Phospho-D-gluconate (rxn01476; conditional)
  requires: 6-phosphogluconolactonase (EC 3.1.1.31), eukaryotic type OR 6-phosphogluconolactonase (EC 3.1.1.31)
NADP + 6-Phospho-D-gluconate => NADPH + CO2 + D-Ribulose5-phosphate (rxn01115; conditional)
  requires: 6-phosphogluconate dehydrogenase, decarboxylating (EC 1.1.1.44) OR phosphogluconate dehydrogenase (decarboxylating) (EC 1.1.1.44)
deoxyribose-1-phosphate <=> deoxyribose-5-phosphate (rxn01986; conditional)
  requires: Phosphopentomutase (EC 5.4.2.7)
deoxyribose-5-phosphate <=> Acetaldehyde + Glyceraldehyde3-phosphate (rxn00784; conditional)
  requires: Deoxyribose-phosphate aldolase (EC 4.1.2.4)
ATP + Ribose 1,5-bisphosphate => ADP + H+ + PRPP (rxn04651; conditional)
  requires: Ribose 1,5-bisphosphate phosphokinase PhnN (EC 2.7.4.23)
D-Glucose + Q <=> Gluconolactone + QH2 (rxn07122; conditional)
ATP + GLCN => ADP + H+ + 6-Phospho-D-gluconate (rxn01275; conditional)
  requires: Gluconokinase (EC 2.7.1.12)
NAD + 6-Phospho-D-gluconate <=> NADH + 6-Phospho-2-dehydro-D-gluconate (rxn01474; conditional)
NADP + 6-Phospho-D-gluconate <=> NADPH + 6-Phospho-2-dehydro-D-gluconate (rxn01475; conditional)
  requires: 2-ketogluconate 6-phosphate reductase (EC 1.1.1.43)
ATP + 2-Dehydro-D-gluconate => ADP + 6-Phospho-2-dehydro-D-gluconate (rxn01921; conditional)
NADP + GLCN <=> NADPH + H+ + 2-Dehydro-D-gluconate (rxn01277; conditional)
FAD + H+ + GLCN <=> 2-Dehydro-D-gluconate + FADH2 (rxn01279; conditional)
  requires: Gluconate 2-dehydrogenase (EC 1.1.99.3), membrane-bound, gamma subunit AND Gluconate 2-dehydrogenase (EC 1.1.99.3), membrane-bound, cytochrome c AND Gluconate 2-dehydrogenase (EC 1.1.99.3), membrane-bound, flavoprotein
6-Phospho-D-gluconate => H2O + 2-Keto-3-deoxy-6-phosphogluconate (rxn01477; conditional)
  requires: Phosphogluconate dehydratase (EC 4.2.1.12)
ADP + H+ + deoxyribose-5-phosphate <=> ATP + Thyminose (rxn01987; conditional)
  requires: Ribokinase (EC 2.7.1.15)
6-Phospho-D-gluconate => H2O + 2-Dehydro-3-deoxy-D-galactonate 6-phosphate (rxn15296; conditional)
  requires: Phosphogluconate dehydratase (EC 4.2.1.12)